Role of caspases in CD95-induced biphasic activation of acid sphingomyelinase
Role of caspases in CD95-induced biphasic activation of acid sphingomyelinase. Mario Stephan, et al. Oncotarget. 2017 Mar 21;8(12):20067-20085. PMC5386744, F8

Biphasic activation of A-SMase in CD95-receptosomes is caused by two different mechanisms. CD95 ligation leads to the activation of caspase-8 which triggers a translocation of A-SMase onto the outer leaflet of the plasma membrane. At the plasmamembrane A-SMase colocalizes with CD95 and is supposedly involved in the formation of lipid rafts propagating the formation of CD95 clusters []. In type I cells, these receptor ligand complexes undergo clathrin-dependent internalization forming CD95-receptosomes. Along the endocytotic pathway CD95-receptosomes fuse with trans-Golgi vesicles (TGV) which contain A-SMase to form multivesicular bodies (MVB) which eventually mature to early lysosomes. Within this compartment, caspase-7 or caspase-3 activates A-SMase to transmit further downstream signaling.

Automatic matches of the figure's words to Homo sapiens gene names (unchecked): SMPD1, FAS, CASP3, CASP7, CUX1, CYTIP, CRTAP
